Causal activity model. Organism: Danio rerio.

1. activity of stab1 [PMID 35247629]
   is causally upstream of or within low-density lipoprotein particle clearance [PMID 35247629]
2. activity of stab2 [PMID 35247629]
   is causally upstream of or within low-density lipoprotein particle clearance [PMID 35247629]
3. activity of stab1 [PMID 35247629]
   is causally upstream of or within oxidised low-density lipoprotein particle clearance [PMID 35247629]
4. activity of stab2 [PMID 35247629]
   is causally upstream of or within oxidised low-density lipoprotein particle clearance [PMID 35247629]
5. activity of stab1 [PMID 35247629]
   is causally upstream of or within receptor-mediated endocytosis involved in cholesterol transport [PMID 35247629]
6. activity of stab2 [PMID 35247629]
   is causally upstream of or within receptor-mediated endocytosis involved in cholesterol transport [PMID 35247629]
7. activity of stab1 [PMID 35247629]
   is causally upstream of or within cholesterol homeostasis [PMID 35247629]
8. activity of stab2 [PMID 35247629]
   is causally upstream of or within cholesterol homeostasis [PMID 35247629]
Other statements:
- molecular_function
- receptor-mediated endocytosis involved in cholesterol transport
- stab1
- stab2

Gene products: stab1, stab2

Model: Low-density lipoprotein particle clearance enabled by stab1 and stab2 Drer